LST4 (SGD:S000001659)
Organism: Saccharomyces cerevisiae S288C
Type: Gene Ontology causal activity model

Annotated activities:
- LST4 acts in positive regulation of TORC1 signaling (part of cellular response to amino acid stimulus) [mutant phenotype: PMID 26387955]
Other statements:
- LST4 (contributes to GTPase activator activity (input GTR2)) [direct assay: PMID 26387955]
- LST4 (located in cytoplasm) [direct assay: PMID 26387955]
- LST4 (located in cytosol) [high throughput direct assay: PMID 26928762]
- LST4 (located in vacuolar membrane) [direct assay: PMID 26387955]
- LST4 (part of FNIP-folliculin RagC/D GAP) [direct assay: PMID 26387955]